Enzyme: (19E)-17,18-epoxy-17-hydroxycur-19-ene N-acetyltransferase
EC 2.3.1.326
Class: Transferases > Acyltransferases > Transferring groups other than aminoacyl groups
Systematic name: acetyl-CoA:(19E)-17,18-epoxy-17-hydroxycur-19-ene N-acetyltransferase
Also called: Wieland-Gumlich aldehyde N-acetyltransferase

Reaction:
acetyl-CoA + (19E)-17,18-epoxy-17-hydroxycur-19-ene = CoA + diaboline

Reactions in KEGG:
Wieland-Gumlich aldehyde + Acetyl-CoA <=> Diaboline + CoA (R13335)

Substrates:
acetyl-CoA; (19E)-17,18-epoxy-17-hydroxycur-19-ene

Products:
CoA; diaboline

Pathways:
Indole alkaloid biosynthesis (map00901)
Biosynthesis of secondary metabolites (map01110)

Comment:
The enzyme has been characterized from a nonstrychnine-producing Strychnos sp. (Strychnos potatorum).

Orthologs:
(19E)-17,18-epoxy-17-hydroxycur-19-ene N-acetyltransferase (AT, K27785)

History:
EC 2.3.1.326 created 2024

References:
Singh H et al. Diaboline from Strychnos potatorum. Phytochemistry 14:587-588 (1975)
Hong B et al. Biosynthesis of strychnine. Nature 607:617-622 (2022) PMID:35794473
